MAS1: innate immunity interactions
Curated in InnateDB. Organism: Homo sapiens.

SNTA1 physically interacts with MAS1 (physical interaction). peptide array, PMID 15123239; unspecified method, PMID 15123239